Iron-sulfur cluster biosynthesis in Vibrio cholerae serotype O1 (strain ATCC 39541 / Classical Ogawa 395 / O395)

Class: Cofactor biosynthesis

Member: Cysteine desulfurase IscS, gene iscS (VC0395_A0277), UniProt A5F3G4, EC 2.8.1.7
  (sulfur carrier)-H + L-cysteine = (sulfur carrier)-SH + L-alanine [RHEA:43892]
  Cofactors: pyridoxal 5'-phosphate
  Location: Cytoplasm
  Function: Master enzyme that delivers sulfur to a number of partners involved in Fe-S cluster assembly, tRNA modification or cofactor biosynthesis. Catalyzes the removal of elemental sulfur atoms from cysteine to produce alanine. Functions as a sulfur delivery protein for Fe-S cluster synthesis onto IscU, an Fe-S scaffold assembly protein, as well as other S acceptor proteins.
  Evidence for the pathway: by sequence model
